Gmeb1 (MGI:MGI:2135604)
GO-CAM causal activity model. Organism: Mus musculus.

Annotated activities:
- Gmeb1 has DNA-binding transcription factor activity [PMID 10692587]
- Gmeb1 has protein binding; input Rag1 [PMID 19324890]
Other statements:
- Gmeb1 (located in nucleus) [PMID 10692587]